Pathway: 7-cyano-7-deazaguanine biosynthesis
Organism: Escherichia coli (strain K12 / MC4100 / BW2952)

Class: Purine metabolism

Member: 7-cyano-7-deazaguanine synthase, gene queC (BWG_0326), UniProt C4ZTK1, EC 6.3.4.20
  7-carboxy-7-carbaguanine + NH4(+) + 2 ATP => 7-cyano-7-carbaguanine + 2 AMP + 2 diphosphate + 2 H(+) [RHEA:27982]
  7-carboxy-7-carbaguanine + ATP + H(+) => 7-carboxyadenylyl-7-carbaguanine + diphosphate [RHEA:85175]
  7-carboxyadenylyl-7-carbaguanine + NH4(+) => 7-amido-7-carbaguanine + AMP + 2 H(+) [RHEA:85179]
  7-amido-7-carbaguanine + ATP => 7-iminomethyladenylyl-7-carbaguanine + diphosphate [RHEA:85183]
  7-iminomethyladenylyl-7-carbaguanine => 7-cyano-7-carbaguanine + AMP + H(+) [RHEA:85187]
  Cofactors: Zn(2+)
  Function: Catalyzes the ATP-dependent conversion of 7-carboxy-7-deazaguanine (CDG) to 7-cyano-7-deazaguanine (preQ(0)).
  Evidence for the pathway: by sequence model
